L-cysteine + O2 = (Z)-2-aminoethene-1-SO-thioperoxol + CO2 + H2O
Rhea reaction RHEA:82007

Left side:
- L-cysteine [L-cysteine zwitterion]: CHEBI:35235; formula C3H7NO2S, charge 0; SMILES [NH3+][C@@H](CS)C(=O)[O-]
- O2 [dioxygen]: CHEBI:15379; formula O2, charge 0; SMILES O=O
Right side:
- (Z)-2-aminoethene-1-SO-thioperoxol: CHEBI:231967; formula C2H5NOS, charge 0; SMILES N/C=C\SO
- CO2 [carbon dioxide]: CHEBI:16526; formula CO2, charge 0; SMILES O=C=O
- H2O [water]: CHEBI:15377; formula H2O, charge 0; SMILES O
Reaction SMILES (left to right): [NH3+][C@@H](CS)C(=O)[O-].O=O>>N/C=C\SO.O=C=O.[H]O[H]
Status: approved, chemically balanced.
Cross-references: MetaCyc RXN-24590; KEGG R13405
Comment: RHEA:82007 part of RHEA:81871

Enzymes curated in Swiss-Prot (1 proteins, 1 organisms):
- Streptomyces sp: sbzM, 2-oxoethane-1-sulfonamide synthase (P0DY49; physiological direction left-to-right; experimental; PMID:30643149)

Literature: PMID:30643149
